One subsystem of Published model mus_musculus, a genome-scale metabolic model of an organism that the file does not name: 24 reactions.
The model file names no subsystems; reactions are grouped by the subsystem or pathway that their identifiers have in BiGG, VMH, KEGG or MetaCyc, so a group may be only a fragment of its pathway.

- ATP_mt + L-Glutamate_mt + tRNA(Glu)_mt -> Pyrophosphate_mt + AMP_mt + L-Glutamyl-tRNA(Glu)_mt in the mitochondria. L-Glutamate:tRNA(Glu) ligase (AMP-forming), no gene assigned.
- ATP + L-Glutamate -> Pyrophosphate + AMP + L-Glutamyl-tRNA(Glu) in the cytosol. L-Glutamate:tRNA(Glu) ligase (AMP-forming), no gene assigned.
- 2 5-Aminolevulinate -> 2 H2O + Porphobilinogen in the cytosol. 5-Aminolevulinate hydro-lyase(adding 5-aminolevulinate and, no gene assigned.
- H2O + 4 Porphobilinogen -> 4 NH3 + Hydroxymethylbilane in the cytosol. Porphobilinogen ammonia-lyase (polymerizing), no gene assigned.
- Hydroxymethylbilane -> H2O + Uroporphyrinogen III in the cytosol. Hydroxymethylbilane hydro-lyase(cyclizing), no gene assigned.
- Uroporphyrinogen III -> 4 CO2 + Coproporphyrinogen III in the cytosol. Uroporphyrinogen-III carboxy-lyase, no gene assigned.
- Oxygen + 4 H+ + 4 Fe2+ -> 2 H2O + 4 Fe3+ in the cytosol. Fe(II):oxygen oxidoreductase, no gene assigned.
- Oxygen_mt [cytosol] + 4 H+_mt [cytosol] + 4 Fe2+_mt [mitochondria] -> 2 H2O_mt [cytosol] + 4 Fe3+_mt [mitochondria]. Fe(II):oxygen oxidoreductase, no gene assigned.
- H2O_mt [cytosol] + N1-(5-Phospho-alpha-D-ribosyl)-5,6-dimethylbenzimidazole_mt [mitochondria] -> Orthophosphate_mt [mitochondria] + alpha-Ribazole_mt [mitochondria]. alpha-ribazole 5-phosphate phosphatase, no gene assigned.
- Protoporphyrin + Fe2+ -> Heme + 2 H+ in the cytosol. Protoporphyrin ferro-lyase, no gene assigned.
- Heme + Apocytochrome c -> Cytochrome C in the cytosol. Cytochrome c apocytochrome-c-lyase, no gene assigned.
- Oxygen_mt [cytosol] + Coproporphyrinogen III_mt [mitochondria] -> 2 H2O_mt [cytosol] + 2 CO2_mt [cytosol] + Protoporphyrinogen IX_mt [mitochondria]. Coproporphyrinogen:oxygen oxidoreductase(decarboxylating), no gene assigned.
- 3 Oxygen_mt [cytosol] + 2 Protoporphyrinogen IX_mt [mitochondria] -> 6 H2O_mt [cytosol] + 2 Protoporphyrin_mt [mitochondria]. Protoporphyrinogen-IX:oxygen oxidoreductase, no gene assigned.
- 3 Oxygen + FADH2 + Hemoglobin -> 3 H2O + CO + Biliverdin + Globin + Fe3+ in the cytosol. Hemoglobin:oxygen oxidoreductase (alpha-methylene-oxydizing,, no gene assigned.
- NADH + H+ + Biliverdin -> Bilirubin in the cytosol. Bilirubin:NAD+ oxidoreductase, no gene assigned.
- 2 UDP-glucuronate + Bilirubin -> 2 UDP + Bilirubin beta-diglucuronide in the cytosol. UDPglucuronate beta-D-glucuronosyltransferase(acceptor-unspecific), no gene assigned.
- 2 H2O + 6 H+ + Bilirubin beta-diglucuronide -> 2 D-Glucuronate + D-Urobilinogen in the cytosol. Bilirubin beta-diglucuronide glucuronosohydrolase, no gene assigned.
- NADPH + H+ + Biliverdin -> Bilirubin in the cytosol. Bilirubin:NADP+ oxidoreductase, no gene assigned.
- H2O + N1-(5-Phospho-alpha-D-ribosyl)-5,6-dimethylbenzimidazole -> alpha-Ribazole in the cytosol. alpha-ribazole 5-phosphate phosphatase, no gene assigned.
- Uroporphyrinogen I -> 4 CO2 + Coproporphyrinogen I in the cytosol. Uroporphyrinogen I carboxy-lyase, no gene assigned.
- ATP_mt + Cob(I)yrinate a,c diamide_mt -> Triphosphate_mt + Adenosyl cobyrinate a,c diamide_mt in the mitochondria. ATP:cob(I)yrinic acid-a,c-diamide Cobeta-adenosyltransferase, no gene assigned.
- ATP_mt + Cobinamide_mt -> Triphosphate_mt + Adenosyl cobinamide_mt in the mitochondria. ATP:cobinamide Cobeta-adenosyltransferase, no gene assigned.
- Heme_mt -> Heme O_mt in the mitochondria. rxn05120, no gene assigned.
- Heme O_mt -> Heme A_mt in the mitochondria. rxn05121, no gene assigned.

Subsystem: Porphyrin and chlorophyll metabolism